Organism: Bos taurus (Bovine)

Member: ADP-dependent glucokinase, gene ADPGK, UniProt A2VE47, EC 2.7.1.147
  D-glucose + ADP = D-glucose 6-phosphate + AMP + H(+) [RHEA:11460]
  Cofactors: Mg(2+)
  Location: Secreted
  Evidence for the pathway: by sequence model

Sub-pathway: D-glyceraldehyde 3-phosphate and glycerone phosphate from D-glucose
Step 1 of 4: Hexokinase-1, gene HK1, UniProt P27595, EC 2.7.1.1
  a D-hexose + ATP => a D-hexose 6-phosphate + ADP + H(+) [RHEA:22740]
  D-fructose + ATP => D-fructose 6-phosphate + ADP + H(+) [RHEA:16125]
  D-glucose + ATP => D-glucose 6-phosphate + ADP + H(+) [RHEA:17825]
  D-mannose + ATP => D-mannose 6-phosphate + ADP + H(+) [RHEA:11028]
  D-glucosamine + ATP => D-glucosamine 6-phosphate + ADP + H(+) [RHEA:10948]
  Regulation: Hexokinase is an allosteric enzyme inhibited by its product D-glucose 6-phosphate. Hexokinase activity is inhibited by N-acetyl-D-glucosamine.
  Location: Mitochondrion outer membrane; Peripheral membrane protein. Cytoplasm, cytosol
  Evidence for the pathway: by similarity
Step 2 of 4: Glucose-6-phosphate isomerase, gene GPI, UniProt Q3ZBD7, EC 5.3.1.9, 5.1.3.-
  alpha-D-glucose 6-phosphate <=> beta-D-fructose 6-phosphate [RHEA:11816]
  alpha-D-glucose 6-phosphate <=> beta-D-glucose 6-phosphate [RHEA:16249]
  alpha-D-fructose 6-phosphate <=> beta-D-fructose 6-phosphate [RHEA:85579]
  alpha-D-mannose 6-phosphate <=> beta-D-mannose 6-phosphate [RHEA:85583]
  D-glucose 6-phosphate <=> D-mannose 6-phosphate [RHEA:85575]
  Location: Cytoplasm. Secreted
  Evidence for the pathway: by similarity
Step 3 of 4: ATP-dependent 6-phosphofructokinase, liver type, gene PFKL, UniProt A1A4J1, EC 2.7.1.11
  beta-D-fructose 6-phosphate + ATP => beta-D-fructose 1,6-bisphosphate + ADP + H(+) [RHEA:16109]
  Cofactors: Mg(2+)
  Regulation: Allosterically activated by ADP, AMP, or fructose 2,6-bisphosphate, and allosterically inhibited by ATP or citrate. GlcNAcylation by OGT overcomes allosteric regulation (By similarity).
  Location: Cytoplasm
  Evidence for the pathway: by sequence model
Step 3 of 4: ATP-dependent 6-phosphofructokinase, muscle type, gene PFKM, UniProt Q0IIG5, EC 2.7.1.11
  beta-D-fructose 6-phosphate + ATP => beta-D-fructose 1,6-bisphosphate + ADP + H(+) [RHEA:16109]
  Cofactors: Mg(2+)
  Regulation: Allosterically activated by ADP, AMP, or fructose 2,6-bisphosphate, and allosterically inhibited by ATP or citrate.
  Location: Cytoplasm
  Function: Catalyzes the phosphorylation of D-fructose 6-phosphate to fructose 1,6-bisphosphate by ATP, the first committing step of glycolysis.
  Evidence for the pathway: by sequence model
Step 4 of 4: Fructose-bisphosphate aldolase B, gene ALDOB, UniProt Q3T0S5, EC 4.1.2.13
  beta-D-fructose 1,6-bisphosphate <=> D-glyceraldehyde 3-phosphate + dihydroxyacetone phosphate [RHEA:14729]
  beta-D-fructose 1-phosphate <=> D-glyceraldehyde + dihydroxyacetone phosphate [RHEA:30851]
  Location: Cytoplasm, cytosol. Cytoplasm, cytoskeleton, microtubule organizing center, centrosome, centriolar satellite
  Function: Catalyzes the aldol cleavage of fructose 1,6-biphosphate to form two triosephosphates dihydroxyacetone phosphate and D-glyceraldehyde 3-phosphate in glycolysis as well as the reverse stereospecific aldol addition reaction in gluconeogenesis. In fructolysis, metabolizes fructose 1-phosphate derived from the phosphorylation of dietary fructose by fructokinase into dihydroxyacetone phosphate and D-glyceraldehyde (By similarity). Acts as an adapter independently of its enzymatic activity, exerts a tumor suppressor role by stabilizing the ternary complex with G6PD and TP53 to inhibit G6PD activity and keep oxidative pentose phosphate metabolism in check (By similarity).
  Evidence for the pathway: by similarity

Sub-pathway: D-glyceraldehyde 3-phosphate from glycerone phosphate
Step 1 of 1: Triosephosphate isomerase, gene TPI1, UniProt Q5E956, EC 5.3.1.1, 4.2.3.3
  dihydroxyacetone phosphate = methylglyoxal + phosphate [RHEA:17937]
  D-glyceraldehyde 3-phosphate <=> dihydroxyacetone phosphate [RHEA:18585]
  Location: Cytoplasm
  Function: Triosephosphate isomerase is an extremely efficient metabolic enzyme that catalyzes the interconversion between dihydroxyacetone phosphate (DHAP) and D-glyceraldehyde-3-phosphate (G3P) in glycolysis and gluconeogenesis.
  Function: It is also responsible for the non-negligible production of methylglyoxal a reactive cytotoxic side-product that modifies and can alter proteins, DNA and lipids.
  Evidence for the pathway: by sequence model

Sub-pathway: pyruvate from D-glyceraldehyde 3-phosphate
Step 1 of 5: Glyceraldehyde-3-phosphate dehydrogenase, gene GAPDH, UniProt P10096, EC 1.2.1.12, 2.6.99.-
  D-glyceraldehyde 3-phosphate + phosphate + NAD(+) <=> (2R)-3-phospho-glyceroyl phosphate + NADH + H(+) [RHEA:10300]
  S-nitroso-L-cysteinyl-[GAPDH] + L-cysteinyl-[protein] => L-cysteinyl-[GAPDH] + S-nitroso-L-cysteinyl-[protein] [RHEA:66684]
  D-erythrose 4-phosphate + phosphate + NAD(+) = (2R,3R)-1,4-bisphosphoerythronate + NADH + H(+) [RHEA:86563]
  Regulation: Glyceraldehyde-3-phosphate dehydrogenase activity is inhibited by fumarate, via the formation of S-(2-succinyl)cysteine residues.
  Location: Cytoplasm, cytosol. Cytoplasm, cytoskeleton. Nucleus
Step 1 of 5: Glyceraldehyde-3-phosphate dehydrogenase, testis-specific, gene GAPDHS, UniProt Q2KJE5, EC 1.2.1.12
  D-glyceraldehyde 3-phosphate + phosphate + NAD(+) <=> (2R)-3-phospho-glyceroyl phosphate + NADH + H(+) [RHEA:10300]
  Location: Cytoplasm
  Function: Catalyzes the conversion of D-glyceraldehyde 3-phosphate (G3P) into 3-phospho-D-glyceroyl phosphate in glycolysis and the reverse reaction in gluconeogenesis (By similarity). May play an important role in regulating the switch between different pathways for energy production during spermiogenesis and in the spermatozoon. Required for sperm motility and male fertility (By similarity).
Step 2 of 5: Phosphoglycerate kinase 1, gene PGK1, UniProt Q3T0P6, EC 2.7.11.1, 2.7.2.3
  (2R)-3-phosphoglycerate + ATP <=> (2R)-3-phospho-glyceroyl phosphate + ADP [RHEA:14801]
  L-seryl-[protein] + ATP = O-phospho-L-seryl-[protein] + ADP + H(+) [RHEA:17989]
  Cofactors: Mg(2+)
  Location: Cytoplasm, cytosol. Mitochondrion matrix
  Function: Catalyzes one of the two ATP producing reactions in the glycolytic pathway via the reversible conversion of 1,3-diphosphoglycerate to 3-phosphoglycerate. Both L- and D- forms of purine and pyrimidine nucleotides can be used as substrates, but the activity is much lower on pyrimidines. In addition to its role as a glycolytic enzyme, it seems that PGK-1 acts as a polymerase alpha cofactor protein (primer recognition protein). Acts as a protein kinase when localized to the mitochondrion where it phosphorylates pyruvate dehydrogenase kinase PDK1 to inhibit pyruvate dehydrogenase complex activity and suppress the formation of acetyl-coenzyme A from pyruvate, and consequently inhibit oxidative phosphorylation and promote glycolysis. May play a role in sperm motility.
  Evidence for the pathway: by similarity
Step 4 of 5: Alpha-enolase, gene ENO1, UniProt Q9XSJ4, EC 4.2.1.11
  (2R)-2-phosphoglycerate <=> phosphoenolpyruvate + H2O [RHEA:10164]
  Cofactors: Mg(2+)
  Location: Cytoplasm. Cell membrane
Step 4 of 5: Beta-enolase, gene ENO3, UniProt Q3ZC09, EC 4.2.1.11
  (2R)-2-phosphoglycerate <=> phosphoenolpyruvate + H2O [RHEA:10164]
  Cofactors: Mg(2+)
  Location: Cytoplasm
  Function: Enolase that catalyzes the conversion of 2-phosphoglycerate to phosphoenolpyruvate in glycolysis and the reverse reaction in gluconeogenesis. Appears to have a function in striated muscle development and regeneration.
  Evidence for the pathway: by similarity

Pathway: glycolysis (carbohydrate degradation) in Bos taurus (Bovine).
